# E3 ubiquitin-protein ligase UHRF2
KEGG ortholog K15713
Symbol: UHRF2, NIRF
EC: 2.3.2.27

[Functional classification]
* KEGG Orthology (KO) > Brite Hierarchies > Protein families: genetic information processing > Ubiquitin system
* Enzymes > 2. Transferases > 2.3  Acyltransferases > 2.3.2  Aminoacyltransferases > 2.3.2.27  RING-type E3 ubiquitin transferase
* Ubiquitin system > Ubiquitin ligases (E3) > Single Ring-finger type E3 > Other single Ring-finger type E3

[Genes in model organisms]
* Homo sapiens (human): UHRF2
* Mus musculus (house mouse): Uhrf2
* Rattus norvegicus (rat): Uhrf2
* Danio rerio (zebrafish): uhrf2

[References]
* Mori T et al. NIRF is a ubiquitin ligase that is capable of ubiquitinating PCNP, a PEST-containing nuclear protein. FEBS Lett 557:209-14 (2004) doi:10.1016/S0014-5793(03)01495-9
